DBP
Organism: Homo sapiens
Identifier: Q10586
Protein name: D site-binding protein

Regulation collected from pathway and interaction resources:
1. JAK1 (Tyrosine-protein kinase JAK1) activates DBP [SignaLink3; PMID 23331499, 9852261]
2. JAK2 (Tyrosine-protein kinase JAK2) activates DBP [SignaLink3; PMID 23331499, 9852261]
3. JAK3 (Tyrosine-protein kinase JAK3) activates DBP [SignaLink3; PMID 23331499, 9852261]
4. CLOCK (Circadian locomoter output cycles protein kaput) induces transcription of DBP [ExTRI, NTNU.Curated; PMID 10733528, 10848603]
5. NR1I2 (Nuclear receptor subfamily 1 group I member 2) induces transcription of DBP [HTRI, HTRIdb, NTNU.Curated, DoRothEA confidence D; PMID 19129222, 9571207]
6. BMAL1 (Basic helix-loop-helix ARNT-like protein 1) induces transcription of DBP [ARACNe-GTEx, ExTRI, NTNU.Curated, TFe, DoRothEA confidence A; PMID 10848603]
7. BMAL1+CLOCK complex induces transcription of DBP [SIGNOR; PMID 30100984]
8. CEBPA (CCAAT/enhancer-binding protein alpha) induces transcription of DBP [ExTRI, GEREDB, NTNU.Curated, PAZAR, DoRothEA confidence D; PMID 9571207]
9. HLF (Transcription factor HLF) induces transcription of DBP [ARACNe-GTEx, ExTRI, TRRUST, DoRothEA confidence A; PMID 9571207]
10. HNF1A (Hepatocyte nuclear factor 1-alpha) induces transcription of DBP [ExTRI, NTNU.Curated; PMID 17785430]
11. TEF (Thyrotroph embryonic factor) induces transcription of DBP [ARACNe-GTEx, TRRUST, DoRothEA confidence D; PMID 8617210]
12. Transcription factors without a cited paper, each regulates transcription of DBP: MYC [ENCODE-proximal, HOCOMOCO, RegNetwork, TRED, DoRothEA confidence C]
13. Binding partners, no direction known: DDIT3 [IntAct, Lit-BM-17; PMID 21988832, 23661758]; DDIT3 [IntAct, Lit-BM-17; PMID 21988832, 23661758]

Intercellular roles and location: intracellular, ligand, secreted
SignaLink pathways: JAK/STAT